Cardiovascular dysfunction in diabetes: role of superoxide and peroxynitrite
Role of peroxynitrite in the pathogenesis of cardiovascular complications of diabetes. Pál Pacher, et al. Curr Opin Pharmacol. ;6(2):136-141. PMC2228269, F1

Mechanisms of cardiovascular dysfunction in diabetes: role of superoxide and peroxynitrite. Hyperglycemia induces increased superoxide anion (•O2−) production via activation of multiple pathways including xanthine and NAD(P)H oxidases, cyclooxygenase, uncoupled NOS, glucose autoxidation, the mitochondrial respiratory chain, polyol, and advanced glycation end products (AGEs). Superoxide activates AGEs, PKC, polyol (sorbitol), hexosamine and stress-signaling pathways, leading to increased expression of inflammatory cytokines, angiotensin II (Ang II), endothelin-1 (ET-1) and NAD(P)H oxidases, which in turn generate more superoxide via multiple mechanisms. Hyperglycemia-induced superoxide generation might also favour increased expression of NOSs through the activation of NF-κB, which increases the generation of NO. Superoxide anion quenches NO, thereby reducing the efficacy of a potent endothelium-derived vasodilator system. Superoxide can also be converted to hydrogen peroxide (H2O2) by superoxide dismutase (SOD) and interact with NO to form a reactive oxidant, peroxynitrite (ONOO−), which induces cell damage via lipid peroxidation, inactivation of enzymes and other proteins by oxidation and nitration, and activation of matrix metalloproteinases (MMPs). Peroxynitrite also acts on mitochondria to decrease the membrane potential (Ψ) and trigger the release of proapoptotic factors such as cytochrome c (Cyt c) and apoptosis-inducing factor (AIF). These factors mediate caspase-dependent and -independent apoptotic death pathways. Peroxynitrite, in concert with other oxidants (e.g. H2O2), causes strand breaks in DNA, activating the nuclear enzyme PARP-1. Mild damage to DNA activates the DNA repair machinery. By contrast, once excessive oxidative- and nitrosative stress-induced DNA damage occurs, overactivated PARP-1 initiates an energy-consuming cycle by transferring ADP-ribose units (small red spheres) from NAD+ to nuclear proteins, resulting in rapid depletion of the intracellular NAD+ and ATP pools, slowing the rate of glycolysis and mitochondrial respiration, and eventually leading to cellular dysfunction and death. Poly(ADP-ribose) glycohydrolase (PARG) degrades poly(ADP-ribose) (PAR) polymers, generating free PAR polymer and ADP-ribose, which signals to the mitochondria to induce AIF release. PARP-1 activation also leads to the inhibition of cellular glyceraldehyde- 3-phosphate dehydrogenase (GAPDH) activity which, in turn, favours the activation of PKC, AGEs and the hexosamine pathway, leading to increased superoxide generation. PARP-1 also regulates the expression of a variety of inflammatory mediators, which might facilitate the progression of diabetic cardiovascular complications.
